Organism: Pseudomonas aeruginosa PAO1
Source: PAMDB

Proteins:
Adenylosuccinate synthetase (purA, PA4938); Argininosuccinate lyase (argH, PA5263)

Metabolites:
Oxygen; L-Asparagine; Phosphate; Inosinic acid; L-Aspartic acid; Oxoglutaric acid; Water; Oxalacetic acid; Pyrophosphate; Hydrogen peroxide; Adenosine monophosphate; Ammonia; Argininosuccinic acid; L-Arginine; Adenylsuccinic acid; Adenosine triphosphate; L-Glutamine; Citrulline; Fumaric acid; Guanosine diphosphate; L-Glutamic acid; Guanosine triphosphate

Pathway: Aspartate metabolism